OnabotulinumtoxinA (USAN)
KEGG drug D08957
Also called: EvabotulinumtoxinA (USAN); Botox (TN)

Properties
  Formula: C6708 H10363N1729O1995S32
  Exact mass: 148084.3667
  Mol weight: 148175.57
  Type: Peptide
  Sequence: (Light chain) PFVNKQFNYK DPVNGVDIAY IKIPNAGQMQ PVKAFKIHNK IWVIPERDTF TNPEEGDLNP PPEAKQVPVS YYDSTYLSTD NEKDNYLKGV TKLFERIYST DLGRMLLTSI VRGIPFWGGS TIDTELKVID TNCINVIQPD GSYRSEELNL VIIGPSADII QFECKSFGHE VLNLTRNGYG STQYIRFSPD FTFGFEESLE VDTNPLLGAG KFATDPAVTL AHELIHAGHR LYGIAINPNR VFKVNTNAYY EMSGLEVSFE ELRTFGGHDA KFIDSLQENE FRLYYYNKFK DIASTLNKAK SIVGTTASLQ YMKNVFKEKY LLSEDTSGKF SVDKLKFDKL YKMLTEIYTE DNFVKFFKVL NRKTYLNFDK AVFKINIVPK VNYTIYDGFN LRNTNLAANF NGQNTEINNM NFTKLKNFTG LFEFYKLLCV RGIITSK (Heavy chain) ALNDLCIKVN NWDLFFSPSE DNFTNDLNKG EEITSDTNIE AAEENISLDL IQQYYLTFNF DNEPENISIE NLSSDIIGQL ELMPNIERFP NGKKYELDKY TMFHYLRAQE FEHGKSRIAL TNSVNEALLN PSRVYTFFSS DYVKKVNKAT EAAMFLGWVE QLVYDFTDET SEVSTTDKIA DITIIIPYIG PALNIGNMLY KDDFVGALIF SGAVILLEFI PEIAIPVLGT FALVSYIANK VLTVQTIDNA LSKRNEKWDE VYKYIVTNWL AKVNTQIDLI RKKMKEALEN QAEATKAIIN YQYNQYTEEE KNNINFNIDD LSSKLNESIN KAMININKFL NQCSVSYLMN SMIPYGVKRL EDFDASLKDA LLKYIYDNRG TLIGQVDRLK DKVNNTLSTD IPFQLSKYVD NQRLLSTFTE YIKNIINTSI LNLRYESNHL IDLSRYASKI NIGSKVNFDP IDKNQIQLFN LESSKIEVIL KNAIVYNSMY ENFSTSFWIR IPKYFNSISL NNEYTIINCM ENNSGWKVSL NYGEIIWTLQ DTQEIKQRVV FKYSQMINIS DYINRWIFVT ITNNRLNNSK IYINGRLIDQ KPISNLGNIH ASNNIMFKLD GCRDTHRYIW IKYFNLFDKE LNEKEIKDLY DNQSNSGILK DFWGDYLQYD KPYYMLNLYD PNKYVDVNNV GIRGYMYLKG PRGSVMTTNI YLNSSLYRGT KFIIKKYASG NKDNIVRNND RVYINVVVKN KEYRLATNAS QAGVEKILSA LEIPDVGNLS QVVVMKSKND QGITNKCKMN LQDNNGNDIG FIGFHQFNNI AKLVASNWYN RQIERSSRTL GCSWEFIPVD DGWGERPL

Efficacy
  Antimigraine, Skeletal muscle relaxant

Diseases
  Cervical dystonia

Class
  Musculo-skeletal system agent
  DG02029  Muscle relaxant
  DG01696  Peripherally-acting muscle relaxant
  DG03117  Nondepolarizing neuromuscular blocking agent

Classification
  Anatomical Therapeutic Chemical (ATC) classification > M MUSCULO-SKELETAL SYSTEM > M03 MUSCLE RELAXANTS > M03A MUSCLE RELAXANTS, PERIPHERALLY ACTING AGENTS > M03AX Other muscle relaxants, peripherally acting agents > M03AX01 Botulinum toxin
  USP drug classification > Dermatological Agents > Dermatological Agents, Other > Dermatological Agents, Miscellaneous > Onabotulinumtoxin A
  Drug groups > Musculo-skeletal system agent > DG02029  Muscle relaxant > DG01696  Peripherally-acting muscle relaxant > DG03117  Nondepolarizing neuromuscular blocking agent > DG00772  Botulinum toxin

Comment
  Treatment of cervical dystonia, severe primary axillary hyperhidrosis, Glabellar lines, blepharospasm, strabismus, Treatment of adult onset spasmodic torticollis/cervical dystonia, Reduction of glabellar rhytides
  ATC code: M03AX01
  Chemical structure group: DG00772
  Product (DG00772): D00783<JP/US> D02735<US> D11405<US> D08957<US> D10012<JP/US> D10949<US>

Cross-references
  PubChem: 96025640
